Pathway: malonyl-CoA biosynthesis
Organism: Escherichia coli O139:H28 (strain E24377A / ETEC)

Class: Lipid metabolism

Sub-pathway: malonyl-CoA from acetyl-CoA
Step 1 of 1: Acetyl-coenzyme A carboxylase carboxyl transferase subunit alpha, gene accA (EcE24377A_0189), UniProt A7ZHS5, EC 2.1.3.15
  N(6)-carboxybiotinyl-L-lysyl-[protein] + acetyl-CoA = N(6)-biotinyl-L-lysyl-[protein] + malonyl-CoA [RHEA:54728]
  Location: Cytoplasm
  Function: Component of the acetyl coenzyme A carboxylase (ACC) complex. First, biotin carboxylase catalyzes the carboxylation of biotin on its carrier protein (BCCP) and then the CO(2) group is transferred by the carboxyltransferase to acetyl-CoA to form malonyl-CoA.
  Evidence for the pathway: by sequence model
Step 1 of 1: Acetyl-coenzyme A carboxylase carboxyl transferase subunit beta, gene accD (EcE24377A_2610), UniProt A7ZPD1, EC 2.1.3.15
  N(6)-carboxybiotinyl-L-lysyl-[protein] + acetyl-CoA = N(6)-biotinyl-L-lysyl-[protein] + malonyl-CoA [RHEA:54728]
  Cofactors: Zn(2+)
  Location: Cytoplasm
  Evidence for the pathway: by sequence model
